MNXR155657: Diacylglycerol kinase(18:0/18:2(9Z,12Z))

Reaction: 1,2-Diacyl-sn-glycerol(18:0/18:2(9Z,12Z)) (MNXM1091535) + ATP (MNXM3) = 1-octadecanoyl-2-9,12-octadecadienoyl-sn-glycerol-3-phosphate (MNXM1093547) + ADP (MNXM40333)
Not balanced or not checked.
Compounds:
- 1,2-Diacyl-sn-glycerol(18:0/18:2(9Z,12Z)) (MNXM1091535; biggM:12dgr180182n6)
- ATP (MNXM3; chebi:30616), C10H12N5O13P3, charge -4, SMILES NC1=NC=NC2=C1N=CN2[C@@H]1O[C@H](COP(=O)([O-])OP(=O)([O-])OP(=O)([O-])[O-])[C@@H](O)[C@H]1O
- 1-octadecanoyl-2-9,12-octadecadienoyl-sn-glycerol-3-phosphate (MNXM1093547; biggM:pa180182n6)
- ADP (MNXM40333; chebi:456216), C10H12N5O10P2, charge -3, SMILES NC1=NC=NC2=C1N=CN2[C@@H]1O[C@H](COP(=O)([O-])OP(=O)([O-])[O-])[C@@H](O)[C@H]1O

The same reaction in each source database:
- BiGG DAGK_STC_LNA_c (Diacylglycerol kinase(18:0/18:2(9Z,12Z))): ADP C10H12N5O10P2 + H+ + 1-octadecanoyl-2-9,12-octadecadienoyl-sn-glycerol-3-phosphate = ATP C10H12N5O13P3 + 1,2-Diacyl-sn-glycerol(18:0/18:2(9Z,12Z))
